Pathway figure: Aging and oscillatory shear stress induce atheroprone EC metabolic reprogramming
Paper: Impacts of aging and fluid shear stress on vascular endothelial metabolism and atherosclerosis development. Wei-Li Wang, et al. J Biomed Sci. 2025;32(NA). PMC12403445, F10
Candidate Homo sapiens genes, from OCR of the figure and alias matching: KLF2, PFKFB3, PRKAA1
Candidate Mus musculus genes, from OCR of the figure and alias matching: Klf2, Pfkfb3, Prkaa1, Hif1a, bh, nd

Caption: Aging and oscillatory shear stress induce atheroprone EC metabolic reprogramming. This schematic illustrates how both aging and oscillatory shear stress (OSS) drive critical molecular changes associated with metabolic reprogramming in ECs, ultimately contributing to atheroprone phenotypes. These two factors commonly lead to a decrease in KLF2/4 expression and an increase in PFKFB3 expression, a key enzyme in glycolysis. Furthermore, aging and OSS disrupt the delicate balance of BH4/BH2, essential cofactors for eNOS activation, resulting in eNOS uncoupling and subsequent increased reactive oxygen species (ROS) production and enhanced HIF-1α activity. While it is known that HIF-1α is activated by both aging and OSS, the precise impacts on PRKAA1/AMPKα and YAP/TAZ signaling remain an area of ongoing research and debate. Nevertheless, the activated PRKAA1/AMPKα, YAP/TAZ, and HIF-1α pathways all converge to promote PFKFB3 expression, further solidifying the shift towards glycolytic metabolism. The colored arrows within the diagram visually represent the direction of these changes (↑ indicating an increase and ↓ indicating a decrease), while dashed lines highlight the intricate interconnections among these various pathways. ND, not determined
